MNXR143686: UDP-glucose:quercitrin 7-O-glucosyltransferase

Reaction: UDP (MNXM1102128) + quercetin 3-O-rhamnoside-7-O-glucoside (MNXM727835) = UDP-alpha-D-glucose (MNXM1364019) + quercitrin (MNXM733344)
Mass and charge balanced.
Compounds:
- UDP (MNXM1102128; chebi:58223), C9H11N2O12P2, charge -3, SMILES O=C1C=CN([C@@H]2O[C@H](COP(=O)([O-])OP(=O)([O-])[O-])[C@@H](O)[C@H]2O)C(=O)N1
- quercetin 3-O-rhamnoside-7-O-glucoside (MNXM727835; chebi:133244), C27H30O16, charge 0, SMILES C[C@@H]1O[C@@H](OC2=C(C3=CC=C(O)C(O)=C3)OC3=C(C2=O)C(O)=CC(O[C@@H]2O[C@H](CO)[C@@H](O)[C@H](O)[C@H]2O)=C3)[C@H](O)[C@H](O)[C@H]1O
- UDP-alpha-D-glucose (MNXM1364019; chebi:58885), C15H22N2O17P2, charge -2, SMILES O=C1C=CN([C@@H]2O[C@H](COP(=O)([O-])OP(=O)([O-])O[C@H]3O[C@H](CO)[C@@H](O)[C@H](O)[C@H]3O)[C@@H](O)[C@H]2O)C(=O)N1
- quercitrin (MNXM733344; chebi:58192), C21H19O11, charge -1, SMILES C[C@@H]1O[C@@H](OC2=C(C3=CC(O)=C(O)C=C3)OC3=CC([O-])=CC(O)=C3C2=O)[C@H](O)[C@H](O)[C@H]1O
EC numbers: 2.4.1.-

The same reaction in each source database:
- KEGG R09804 (UDP-glucose:quercitrin 7-O-glucosyltransferase): Quercitrin + UDP-glucose <=> Quercetin 3-O-rhamnoside 7-O-glucoside + UDP
